Organism: Deinococcus radiodurans (strain ATCC 13939 / DSM 20539 / JCM 16871 / CCUG 27074 / LMG 4051 / NBRC 15346 / NCIMB 9279 / VKM B-1422 / R1)

Sub-pathway: L-lysine from DL-2,6-diaminopimelate
Step 1 of 1: Diaminopimelate decarboxylase, gene lysA (DR_1758), UniProt Q9RTK2, EC 4.1.1.20
  meso-2,6-diaminopimelate + H(+) = L-lysine + CO2 [RHEA:15101]
  Cofactors: pyridoxal 5'-phosphate
  Evidence for the pathway: by sequence model

Pathway: L-lysine biosynthesis via DAP pathway (amino-acid biosynthesis) in Deinococcus radiodurans (strain ATCC 13939 / DSM 20539 / JCM 16871 / CCUG 27074 / LMG 4051 / NBRC 15346 / NCIMB 9279 / VKM B-1422 / R1).
